Pathway figure: m6A modulators involved in cardiovascular disease and bioprocess
Paper: Role of m6A RNA methylation in cardiovascular disease (Review). Yuhan Qin, et al. Int J Mol Med. 2020 Dec;46(6):1958-1972. PMC7595665, F3
Possible Homo sapiens genes, matched automatically to the figure's text: HGF, TFEB, HNRNPD, FTO, CALM2, CALM1, XPO6

Caption: m6A modulators involved in cardiovascular disease and bioprocess. METTL3-mediated m6A modification is involved in cardiac hypertrophy by affecting kinase-regulated signaling pathway. Upregulated METTL3 and increased expression of paracrine factors, including VEGF, HGF, TGF-β, GM-CSF, bFGF and SDF-1 were found in ADSCs undergoing VSMC differentiation induction. The upregulation of METTL3 promoted the association of RNA binding protein HNRNPD with TFEB pre-mRNA and decreased TFEB expression, eventually impaired autophagic flux and enhancing apoptosis in ischemic heart disease. FTO mediated decreased expression of Calm1 and Serca2a are responsible for decreased heart contraction function and heart failure. Both elevated METTL14 and FTO are associated with inflammatory infiltration and neovascularization in abdominal aortic aneurysm. In addition, METTL3 mediated miR-34a maturation from pre-miR-34a, and then miR-34a negatively regulated the expression of SIRT1. m6A-modified Klotho mRNA plays a crucial role in vascular calcification. TPNS alleviated arterial restenosis through the downregulation of m6A methylation of p16. Decreased m6A modified circ Xpo6 and circ Tmtc3 are found in hypoxic pulmonary hypertension. Elevated METTL3, decreased FTO and ALKBH5 are involved in the development of hyperlipidemia resulted from LPS. Curcumin exerts a protective effect on LPS induced abnormal lipid metabolism. m6A associated plays a role in blood pressure, hyperlipidemia and coronary artery disease.
